SynGO synapse annotation of Rgs7bp
Organism: Mus musculus
Type: Gene Ontology causal activity model
Rationale: Fig.3: "RGS9-2 and R7BP share the same subcellular localization in striatum" - " A-C, Immunoparticles for RGS9-2 were detected associated or close (arrows) to the extrasynaptic plasma membrane of dendritic shafts (Den) and dendritic spines (s) establishing excitatory asynapses with axon terminals (b). Some immunoparticles for RGS9-2 were also detected intracellularly (crossed arrows) associated with intracellular membranes of dendritic shafts and spines. To a lesser extent, RGS9-2 immunoparticles were detected at presynaptic sites associated with the plasma membrane of axon terminals (b) (arrowheads)." R7BP; Rgs7bp is a palmitoylated protein with a known membrane association via this lipid anchor: [Uniprot] "When palmitoylated, it targets the R7-Gbeta5 complexes to the plasma membrane, leading to inhibit G protein alpha subunits. When it is unpalmitoylated, the R7-Gbeta5 complexes undergo a nuclear/cypolasmic shuttling.". Experimental description: Materials and methods section: "Immunogold electron microscopy" -Literal: "Electron microscopic examination of immunoreactivity for RGS9-2 and R7BP in the striatum of WT and RGS9-2 KO and R7BP KO mice was performed as described previously...."
Gene products: Rgs7bp

Annotated activities:
1. activity of Rgs7bp [electron microscopy, immunodetection assay: PMID 18094251]
   occurs in: presynaptic membrane (part of striatum) [PMID 18094251]